Kinase: TEK (TEK receptor tyrosine kinase)
Species: Homo sapiens
Database: PhosphoSitePlus kinase-substrate dataset
Notation: residue and position, then seven residues on each side, with modifiable residues in lower case

Substrates (1):
- TEK (TEK receptor tyrosine kinase): Y992 LSRGQEVyVKKtMGR in PK_Tyr_Ser-Thr (in vitro); Y1108 TyVNTTLyEKFTyAG (in vitro)
